How Do Fungi Survive in the Sea and Respond to Climate Change?
How Do Fungi Survive in the Sea and Respond to Climate Change?. E. B. Gareth Jones, et al. J Fungi (Basel). 2022 Mar;8(3):291. PMC8949214, F2

(A). Mannitol synthesis from glucose. (B). Mannitol synthesis from the hexose phosphate derived from the pentose phosphate pathway. (C). Arabitol synthesis from pentose sugar via the pentose phosphate pathway.
